clcf1 (ZFIN:ZDB-GENE-110411-244)
GO-CAM causal activity model. Organism: Danio rerio.

Annotated activities:
- clcf1 acts causally upstream of or within positive regulation of axon regeneration [mutant phenotype: PMID 24523552]